Organism: Photorhabdus laumondii subsp. laumondii (strain DSM 15139 / CIP 105565 / TT01) (Photorhabdus luminescens subsp. laumondii)

Member: 8-amino-7-oxononanoate synthase, gene bioF (plu1486), UniProt Q7N6Q6, EC 2.3.1.47
  6-carboxyhexanoyl-[ACP] + L-alanine + H(+) = (8S)-8-amino-7-oxononanoate + holo-[ACP] + CO2 [RHEA:42288]
  Cofactors: pyridoxal 5'-phosphate
  Evidence for the pathway: by sequence model
Member: Pimeloyl-[acyl-carrier protein] methyl ester esterase, gene bioH (plu0204), UniProt Q7N9V7, EC 3.1.1.85
  6-carboxyhexanoyl-[ACP] methyl ester + H2O = 6-carboxyhexanoyl-[ACP] + methanol + H(+) [RHEA:42700]
  Location: Cytoplasm
  Evidence for the pathway: by sequence model

Sub-pathway: biotin from 7,8-diaminononanoate
Step 2 of 2: Biotin synthase, gene bioB (plu1485), UniProt Q7N6Q7, EC 2.8.1.6
  (4R,5S)-dethiobiotin + (sulfur carrier)-SH + 2 reduced [2Fe-2S]-[ferredoxin] + 2 S-adenosyl-L-methionine = (sulfur carrier)-H + biotin + 2 5'-deoxyadenosine + 2 L-methionine + 2 oxidized [2Fe-2S]-[ferredoxin] [RHEA:22060]
  Cofactors: [4Fe-4S] cluster, [2Fe-2S] cluster
  Function: Catalyzes the conversion of dethiobiotin (DTB) to biotin by the insertion of a sulfur atom into dethiobiotin via a radical-based mechanism.
  Evidence for the pathway: by sequence model

Pathway: biotin biosynthesis (cofactor biosynthesis) in Photorhabdus laumondii subsp. laumondii (strain DSM 15139 / CIP 105565 / TT01) (Photorhabdus luminescens subsp. laumondii).
